Cysteine Metabolism in Escherichia coli UMNK88
Subsystem of iUMNK88_1353, a genome-scale metabolic model of Escherichia coli UMNK88. It holds 14 reactions and 24 genes.

reaction | equation | compartment | EC | gene rule | PMID
AMPTASECG: Alanyl aminopeptidase (cys-gly) | Cys Gly + H2O => L-Cysteine + Glycine | cytosol | 3.4.11.2, 3.4.13.18, 3.4.11.23, 3.4.11.1, 3.4.13.- | pepD or pepN or UMNK88_5205 or UMNK88_3175 | -
CYSDS: Cysteine Desulfhydrase | L-Cysteine + H2O => Hydrogen sulfide + Ammonium + Pyruvate | cytosol | 4.4.1.28, 4.4.1.8, 4.4.1.1 | tnaA or metC | -
CYSS: Cysteine synthase | O-Acetyl-L-serine + Hydrogen sulfide => Acetate + L-Cysteine + H+ | cytosol | 2.5.1.47, 2.5.1.65 | cysK or cysM | -
CYSDDS: D-cysteine desulfhydrase | D-Cysteine + H2O => Hydrogen sulfide + Ammonium + Pyruvate | cytosol | 4.4.1.15 | UMNK88_2394 | -
CYSSADS: L-cysteine sulfinic acid desulfurase | 3-Sulfino-L-alanine + 2 H+ => L-Alanine + Sulfur dioxide | cytosol | 4.1.1.12, 4.4.1.1 | csdA | -
MCPST: 3-mercaptopyruvate sulfurtransferase | Hydrogen cyanide + Mercaptopyruvate => H+ + Pyruvate + Thiocyanate | cytosol | 2.8.1.2 | UMNK88_3171 | -
SADT2: Sulfate adenyltransferase | ATP + GTP + H2O + Sulfate => Adenosine 5'-phosphosulfate + GDP + Phosphate + Diphosphate | cytosol | 2.7.7.4 | cysN and cysD | -
ADSK: Adenylyl-sulfate kinase | Adenosine 5'-phosphosulfate + ATP => ADP + H+ + 3'-Phosphoadenylyl sulfate | cytosol | 2.7.1.25 | cysC | -
PAPSR: Phosphoadenylyl-sulfate reductase (thioredoxin) | 3'-Phosphoadenylyl sulfate + Reduced thioredoxin => 2 H+ + Adenosine 3',5'-bisphosphate + Sulfite + Oxidized thioredoxin | cytosol | 1.8.4.8 | (cysH and trx) or (cysH and trx) | -
BPNT: 3',5'-bisphosphate nucleotidase | H2O + Adenosine 3',5'-bisphosphate => AMP + Phosphate | cytosol | 3.1.3.7, 3.1.3.97 | cysQ | -
SULR: Sulfite reductase (NADPH2) | 5 H+ + 3 NADPH + Sulfite => 3 H2O + Hydrogen sulfide + 3 NADP+ | cytosol | 1.8.1.2 | cysI and UMNK88_3444 | -
PAPSR2: Phosphoadenylyl-sulfate reductase (glutaredoxin) | Glutaredoxin (reduced) + 3'-Phosphoadenylyl sulfate => Glutaredoxin (oxidized) + 2 H+ + Adenosine 3',5'-bisphosphate + Sulfite | cytosol | 1.8.4.8 | (cysH and grxA) or (cysH and grxB) or (cysH and UMNK88_2114) or (cysH and grxC) | -
SERAT: Serine O-acetyltransferase | Acetyl-CoA + L-Serine <=> O-Acetyl-L-serine + CoA | cytosol | 2.3.1.30 | cysE | -
SCYSSL: S-sulfo-L-cysteine sulfite lyase | 2 Reduced glutathione + S-Sulfo-L-cysteine => L-Cysteine + Oxidized glutathione + H+ + Sulfite | cytosol | - | - | -